SUSD3 (sushi domain containing 3)
Signalling relations curated in SPIKE. Organism: Homo sapiens.

Upstream: CREB1 activates (+) SUSD3 by transcription regulation. CREB1 TF target genes [Sherman 2010, PMID 20864035]